Compound: Inositol 1,2,3,5,6-pentakisphosphate
KEGG compound C04579
Also called: myo-Inositol 1,2,3,5,6-pentakisphosphate; 1D-myo-Inositol 1,2,3,5,6-pentakisphosphate; 1L-myo-Inositol 1,2,3,4,5-pentakisphosphate

## Properties
- Formula: C6H17O21P5
- Exact mass: 579.8950
- Mol weight: 580.06

## Reactions
- Phytic acid + H2O <=> Inositol 1,2,3,5,6-pentakisphosphate + Orthophosphate (R03372, EC 3.1.3.26)

## Pathways
- Inositol phosphate metabolism (map00562)
- Metabolic pathways (map01100)

## Cross-references
- PubChem: 7180
- ChEBI: 18345 191030 48405
- J-GLOBAL: J885.458K
